Sigma factors and their control

Organism: Bacillus subtilis 168
Source: SubtiWiki functional category

Genes and their functions:
- rsoA (BSU_33222): RNA polymerase sigma factor
   product: co-sigma factor (with sigO)
- sigA (BSU_25200): transcription
   product: RNA polymerase major sigma factor SigA
   modification: phosphorylated on Arg-365 [PMID 31221751]
   localization: cytoplasm [PMID 25313396]
   essential: yes
- sigB (BSU_04730): general stress response, biocontrol of fungal growth
   product: RNA polymerase sigma factor sigB
   effectors: sigB is activated during bacterial-fungal interaction (via rsbP) [PMID 30824454]
- sigD (BSU_16470): regulation of flagella, motility, chemotaxis and autolysis
   product: RNA polymerase sigma factor SigD
   effectors: interaction with flgM inhibits SigD activity [PMID 10207036]
- sigE (BSU_15320): transcription of sporulation genes (early mother cell)
   product: RNA polymerase sporulation mother cell-specific (early) sigma factor SigE
   reaction: RNA polymerase sigma factor, active in the mother cell
- sigF (BSU_23450): transcription of sporulation genes (early forespore)
   product: RNA polymerase forespore-specific (early) sigma factor SigF
- sigG (BSU_15330): transcription of sporulation genes (late forespore)
   product: RNA polymerase sporulation forespore-specific (late) sigma factor SigG
   effectors: csfB inhibits SigG activity [PMID 19497328]; the activity of sigG-containing RNA polymerase is modulated by ylyA [PMID 23678950]
- sigH (BSU_00980): transcription of early stationary phase genes (sporulation, competence)
   product: RNA polymerase sigma factor SigH
- sigI (BSU_13450): control of a class of heat shock genes
   product: RNA polymerase sigma factor SigI
   localization: information on binding sites can be found in the PRODORIC2 database
- sigK (BSU_25760): late mother cell-specific gene expression
   product: RNA polymerase sporulation-specific sigma factor(sigma-K) (5' part of the gene)
- sigKC (BSU_26390): late mother cell-specific gene expression
   product: RNA polymerase sporulation-specific sigma factor (SigK) (3' part of the interrupted sigK gene)
- sigL (BSU_34200): utilization of arginin, acetoin and fructose, required for cold adaptation
   product: RNA polymerase sigma-54 factor (sigma-L)
   reaction: Binding to promoters of the -12, -24 type
- sigM (BSU_09520): adaptation to inhibitors of peptidoglycan synthesis
   product: RNA polymerase ECF-type sigma factor sigM
   effectors: expression of csbB in the absence of yfhO causes constitutive activation of sigM [PMID 23632331]; shortage of available bactoprenol causes sigM activation [PMID 23632331]; antibiotics that block UndP recycling result in activation of SigM [PMID 38683856]; SigM is released from the YhdL-YhdK complex upon undecaprenyl-phosphate limitation [PMID 38683856]
- sigO (BSU_33230): RNA polymerase sigma factor
   product: co-sigma factor with rsoA
- sigV (BSU_27120): resistance to lytic enzymes
   product: RNA polymerase ECF-type sigma factor SigV
   effectors: activity is controlled by the interaction with rsiV, proteolytic degradation of rsiV releases active sigV [PMID 23687273]
- sigW (BSU_01730): adaptation to membrane-active compounds
   product: RNA polymerase ECF-type sigma factor SigW
   effectors: rsiW acts as antagonist of SigW (anti-SigW)
- sigX (BSU_23100): resistance to cationic antimcrobial peptides
   product: RNA polymerase ECF-type sigma factor SigX
   localization: cell membrane (according to UniProt)
- sigY (BSU_38700): maintenance of the SP prophage
   product: RNA polymerase ECF-type sigma factor SigY
- sigZ (BSU_26840): Transcription
   product: RNA polymerase ECF-type sigma factor SigZ
- xpf (BSU_12560): transcription of PBSX prophage genes
   product: PBSX prophage RNA polymerase sigma factor
- ylaC (BSU_14730): Transcription
   product: RNA polymerase ECF-type sigma factor YlaC
   effectors: ylaD acts as anti-sigma [PMID 16728958]
- bofA (BSU_00230): control of sigma-K activation
   product: inhibitor of spoIVFB metalloprotease
   localization: integral mother cell membrane protein [PMID 30403663, 11959848]
- bofC (BSU_27750): control of processing of pro-sigK by spoIVFB
   product: forespore regulator of the sigma-K checkpoint
- bsrA (BSU_misc_RNA_41): antagonist of sigA
   product: 6S RNA
   reaction: binds to RNA polymerase in sigA-dependent manner to repress transcription from a subgroup of promoters [PMID 16336121]
- bsrB (BSU_misc_RNA_32): antagonist of sigA
   product: 6S RNA
   reaction: binds to RNA polymerase in sigA-dependent manner to repress transcription from a subgroup of promoters [PMID 16336121]
- csfB (BSU_00240): control of sigG and sigE activity
   product: inhibitor of sigG and sigE
   reaction: inhibitor of sigG and sigE [PMID 29526435, 17921305, 19497328]
   cofactors: Zn2+ [PMID 29526435]
   localization: forespore and mother cell [PMID 25835496]
- ctpB (BSU_35240): control of sigK activation
   product: carboxy-terminal processing serine protease, cleaves spoIVFA
   reaction: The enzyme shows specific recognition of a C-terminal tripeptide, Xaa-Yaa-Zaa, in which Xaa is preferably Ala or Leu, Yaa is preferably Ala or Tyr, and Zaa is preferably Ala, but then cleaves at a variable distance from the C-terminus. A typical cleavage is -Ala-Ala-|-Arg-Ala-Ala-Lys-Glu-Asn-Tyr-Ala-Leu-Ala-Ala (according to UniProt)
   effectors: substrate binding of CtpB induces opening of the PDZ gate and protease activation [PMID 24243021]; ctpB acts in concert with a second signaling protease, spoIVB [PMID 24243021]
   localization: intracellular space between the mother cell and the forespore [PMID 24243021]
- ecsA (BSU_10040): regulation of the secretion apparatus and of intra-membrane proteolysis
   product: ABC transporter (ATP-binding protein)
   localization: membrane associated (via ecsB) [PMID 10092453]
- ecsB (BSU_10050): regulation of the secretion apparatus and of intra-membrane proteolysis
   product: ABC transporter ( membrane protein)
   localization: cell membrane (according to UniProt)
- fin (BSU_00540): control of sporulation
   product: feedback inhibitor of sigF activity
   reaction: binding of Fin to the ß' subunit of RNA polymerase prevents binding of sigF, and thus sigF-dependent transcription [PMID 28598017]
   localization: localizes diffusely within the forespore compartment of sporangia at both early and late stages of sporulation, cytosolic protein [PMID 21037003]
- flgM (BSU_35430): control of sigD activity
   product: anti-sigD
   localization: secreted and extracellularly degraded by the proteases epr and wprA [PMID 25313396]; secretion of FlgM requires the fliF/fliG basal body proteins, the flagellar type III export apparatus components fliO, fliP, fliQ, fliR, flhA, and flhB, and the substrate specificity switch regulator fliK [PMID 25313396]
- prsW (BSU_22940): control of SigW activity
   product: protease
   localization: membrane [PMID 17020587]
- rasP (BSU_16560): control of cell division, and sigV and sigW activity
   product: intramembrane protease
   reaction: cleaves ftsL, rsiV and rsiW; cleaves signal peptides after release of the secreted proteins [PMID 21810987]
   localization: cell membrane [PMID 18763711]
- rsbP (BSU_34110): control of sigB activity
   product: protein serine phosphatase, energy PP2C
   EC: 3.1.3.3
   reaction: dephosphorylation of rsbV in response to red light, this results in sigB activation [PMID 19948797]; H2O + O-phospho-L(or D)-serine => L(or D)-serine + phosphate (according to UniProt)
   effectors: activity is stimulated upon interaction of the rsbP oligomer with RsbQ [PMID 21980452]
- rsbQ (BSU_34100): control of sigB activity in response to plant metabolites
   product: butenolide hydrolase
- rsbR (BSU_04670): control of sigB activity
   product: activator of RsbT kinase activity, stressosome sensor protein
   reaction: positive regulator of ytvA-dependent light activation of the sigB stress response [PMID 22287516]; phosphorylated rsbR activates the kinase activity of rsbT [PMID 23320651]
   modification: phosphorylation on Thr-171 and Thr-205 by rsbT [PMID 21362065]
- rsbRB (BSU_13200): control of sigB activity
   product: RsbR paralog
   reaction: negative regulator of ytvA-dependent light activation of the sigB stress response [PMID 22287516]
   modification: phosphorylation on Thr-186 and probably also on Thr-220 by rsbT [PMID 21362065]
- rsbRC (BSU_19450): control of SigB activity
   product: RsbR paralog
   modification: phosphorylation on Thr-186 by rsbT [PMID 21362065]
- rsbRD (BSU_24760): control of sigB activity
   product: rsbR paralog
   modification: phosphorylation on Thr-181 by rsbT [PMID 21362065]
- rsbS (BSU_04680): control of sigB activity
   product: scaffold protein of the stressosome, anti-rsbT
   modification: phosphorylation on Ser-59 by rsbT [PMID 17218307], dephosphorylation by rsbX [PMID 21362065]
- rsbT (BSU_04690): control of sigB activity
   product: PP2C activator, protein serine kinase
   reaction: phosphorylation of rsbR, rsbRB, rsbRC, and rsbRD [PMID 21362065]; activation of rsbU phosphatase activity [PMID 40478890]; ATP + L-seryl-[protein] => ADP + H+ + O-phospho-L-seryl-[protein] (according to UniProt); ATP + L-threonyl-[protein] => ADP + H+ + O-phospho-L-threonyl-[protein] (according to UniProt)
   effectors: phosphorylated rsbR activates the kinase activity of rsbT [PMID 23320651]; activity is stimulated by light in a ytvA-dependent manner [PMID 23416074]
- rsbU (BSU_04700): control of SigB activity
   product: protein serine phosphatase, environmental PP2C
   EC: 3.1.3.3
   reaction: O-phospho-L(or D)-serine + H2O => L(or D)-serine + phosphate (according to UniProt)
   cofactors: Mn2+ [PMID 38405867]; Mg2+ [PMID 38405867]
- rsbV (BSU_04710): control of SigB activity
   product: anti-anti-sigB
   modification: phosphorylation on Ser-52 AND Ser-56 by rsbW [PMID 17218307], [PMID 17726680]
- rsbW (BSU_04720): control of SigB activity
   product: anti-sigma factor, protein serine kinase
   reaction: phosphorylation of rsbV; negative regulator (by binding) of sigB; ATP + L-seryl-[protein] => ADP + H+ + O-phospho-L-seryl-[protein] (according to UniProt); ATP + L-threonyl-[protein] => ADP + H+ + O-phospho-L-threonyl-[protein] (according to UniProt)
- rsbX (BSU_04740): control of SigB activity
   product: protein serine phosphatase, feedback PP2C
   EC: 3.1.3.3
   reaction: dephosphorylation of rsbR-P [PMID 15466036] and rsbS-S59-P [PMID 8824586, 21362065]; H2O + O-phospho-L-(or D)serine => L-(or D)serine + phosphate (according to UniProt)
- rsfA (BSU_37620): control of expression of sigF-dependent genes
   product: regulator of sigF activity
   localization: forespore (according to Swiss-Prot)
- rsgI (BSU_13460): control of sigI activity
   product: anti-sigma factor
   reaction: anti-sigma factor for sigI [PMID 17185538]; autocatalytic site-1 cleavage on the extracytoplasmic side of the membrane [PMID 37756332]
   localization: membrane [PMID 17185538]
- rsiO (BSU_33250): control of Sig(sigO-rsoA) activity
   product: anti-Sig(sigO-rsoA)
   localization: cell membrane [PMID 26651345]
- rsiV (BSU_27130): control of sigV activity
   product: anti-sigma factor to sigV
   reaction: binds and thus inactivates sigV
   effectors: RsiV directly binds lysozyme [PMID 25275625]; upon exposure to lysozyme, the extracellular domain of rsiV is cleaved off by sipS and SipT (between A66 and M67), subsequently the N-terminal part of the protein is subject to intramemrane proteolysis by rasP [PMID 29358498, 25275625, 23687273]
   localization: membrane [PMID 23687273]
- rsiW (BSU_01740): control of sigW activity
   product: anti-sigW
   effectors: degraded by rasP and prsW under conditions of alkali shock or in the presence of antimicrobial peptides, respectively. This results in the release of sigW
   localization: cell membrane (according to UniProt)
- rsiX (BSU_23090): control of sigX activity
   product: anti-sigX
   localization: cell membrane (according to UniProt)
- spoIIAA (BSU_23470): control of sigF activity
   product: anti-anti-sigF
   modification: phosphorylation on (Ser-58 OR Ser-59) by spoIIAB[PMID 17218307], [PMID 16493705]
- spoIIAB (BSU_23460): control of sigF activity; phosphorylation and inactivation of spoIIAA
   product: anti-sigma factor, protein serine kinase
   reaction: phosphorylation of spoIIAA; negative regulator (by binding) of sigF; ATP + L-seryl-[protein] => ADP + H+ + O-phospho-L-seryl-[protein] (according to UniProt); ATP + L-threonyl-[protein] => ADP + H+ + O-phospho-L-threonyl-[protein] (according to UniProt)
- spoIIE (BSU_00640): control of sigF activity, required for normal formation of the asymmetric septum
   product: protein serine phosphatase, septum-associated PP2C
   EC: 3.1.3.16
   reaction: dephosphorylation of spoIIAA (according to UniProt); stabilization of ftsZ oligomers [PMID 28358838]; required for the localization of ftsA-ftsZ on the mother cell side of the invaginating sporulation septa [PMID 34018921]
   cofactors: Mn 2+ [PMID 28358838]
   effectors: degraded by ftsH, oligomerization and polar localization protect SpoIIE from degradation [PMID 26465112]
   localization: forespore face of the polar septum [PMID 25101664]; cell membrane [PMID 28358838]; at the side of asymmetric septum formation [PMID 38705388]; localizes to the polar cell division sites where it causes ftsZ to relocate from mid-cell to form polar Z-rings; forespore  [PMID 26465112]; localizes to the cell poles (via divIVA) [PMID 37790399, 26465112]; proper localization in the engulfing membrane of the foreshore and stability depend on spoIIQ [PMID 38904397, 26929302]
- spoIIGA (BSU_15310): maturation of sigE
   product: Pro-sigE protease
   effectors: spoIIGA protease activity is stimulated by the interaction with spoIIR in the intermembrane space between the forespore and the mother cell [PMID 22111992]
   localization: cell membrane (according to UniProt)
- spoIIIAA (BSU_24430): activation of sigG
   product: AAA protease
   localization: membrane protein [PMID 18485064]
- spoIIR (BSU_36970): control of sigE activation
   product: morphological chekcpoint for sigE processing
   reaction: interacts with and activates the pro-sigE protease spoIIGA in the intermembrane space between the forespore and the mother cell [PMID 22111992]
   modification: likely acylated on Thr-27 [PMID 22111992]
   localization: localizes initially to the forespore septal membrane (in a spoIIGA-dependent manner), is then exported to the intermembrane space between the forespore and the mother cell [PMID 22111992]
- spoIVB (BSU_24230): control of sigK activation
   product: serine protease
   reaction: Self-cleaves 52-Val-|-Asn-53, 62-Ala-|-Phe-63 and 74-Val-|-Thr-75 at the N-terminus of SpoIVB (according to UniProt)
   localization: secreted from the forespore to the intracellular space between the mother cell and the forespore [PMID 24243021]
- spoIVCA (BSU_25770): excision of the Skin element, creation of the sigK gene
   product: site-specific DNA recombinase
- spoIVFA (BSU_27980): control of sigK activation
   product: inhibitor of spoIVFB metalloprotease
   localization: integral mother cell membrane protein [PMID 24243021, 11959848]
- spoIVFB (BSU_27970): processing of pro-sigma-K to active sigK
   product: intramembrane metalloprotease
   reaction: processing of pro-sigma-K to active sigK [PMID 19805276]
   cofactors: Zn2+ [PMID 35007155]
   effectors: ATP regulates substrate access to the active site and renders cleavage sensitive to the cellular energy level [PMID 19805276]; spoIVFB is kept inactive by the interaction with spoIVFA and bofA [PMID 35471152, 15087499]
   localization: mother cell integral membrane protein [PMID 24243021, 11959848]
- swrB (BSU_16480): control of sigD activity
   localization: membrane-proximal (Spotty) [PMID 16479537]; membrane [PMID 26244495]; localizes as puncta at the membrane in numbers fewer than that of flagellar basal bodies [PMID 34124944]
- yetI (BSU_07170): possible stressosome protein
   product: split paralog of rsbR with yezB
- yezB (BSU_07180): possible stressosome protein
   product: split paralog of rsbR (with yetI)
   modification: phosphorylated on Ser/ Thr by prkC, dephosphorylated by prpC  [PMID 19246764]
- yhdK (BSU_09500): control of sigM activity
   product: anti-sigM protein
   localization: cell membrane [PMID 14993308]
- yhdL (BSU_09510): control of sigM activity
   product: anti-sigM protein
   localization: cell membrane [PMID 14993308]
   essential: yes
- ylaD (BSU_14740): control of sigma factor ylaC
   product: anti-Sigma (ylaC)
   localization: cell membrane (according to UniProt)
- ysdB (BSU_28830): survival of heat stress
   localization: integral membrane protein [PMID 16816000]
- ytvA (BSU_30340): control of sigB activity
   product: blue light receptor, flavoprotein
   reaction: mediates light-dependent stimulation of rsbT kinase activity [PMID 23416074]
   cofactors: FMN
   effectors: ytvA-dependent light activation of the sigB stress response is positively and negatively regulated by rsbR and rsbRB, respectively [PMID 22287516]
- yxlC (BSU_38690): control of sigY activity
   product: putative anti-sigY protein
   localization: cell membrane (according to UniProt)
   essential: yes
- yxlD (BSU_38680): negative regulation of sigY-directed transcription of the sigY operon

Parent categories: Information processing > Regulation of gene expression

Sub-categories: Sigma factors; Control of sigma factors
